MNXR175975: RXN-11275.c

Reaction: (-)-7,7-Dimethyl-2-methylenebicyclo[2.2.1]heptane + NADP(+) + 2 O2 = CO2 + alpha-fenchocamphorone + NADPH + H2O
Not balanced or not checked.

The same reaction in each source database:
- ModelSEED rxn21598 (RXN-11275.c): NADP + 2 O2 + H+ + alpha-fenchene = H2O + NADPH + CO2 + alpha-fenchocamphorone
